Caption: Schematic overview of the elements of the cAMP signal transduction pathway in cardiac myocytes. G-protein coupled receptors (GPCRs) such as the β-adrenergic receptor activate Gαs causing a stimulation of cAMP production by adenylate cyclase (AC). Other GPCRs such as the muscarinic acetylcholine receptor couple with GαI causing an inhibition of AC. cAMP production is highly controlled in a spatiotemporal manner. Main control of compartmentalization is through the rapid degradation of cAMP by phosphodiesterases (PDE) which hydrolyzes cAMP to adenosine monophosphate (AMP). PDE are often present in close neighborhood with protein kinase A (PKA) through association with A kinase anchor proteins (AKAP) proteins, which are responsible for localizing PKA to different compartments in the cell. Other cAMP-binding domain (CNBD) containing proteins are the hyperpolarization-activated cyclic nucleotide-gated (HCN) channels, which play a major player in cardiac pacemaking. The exchange factor directly activated by cAMP (EPAC) is a guanine nucleotide exchange factor, which modulates Ras related protein 1 (Rap1), a small GTP-binding protein. The Popeye domain containing (Popdc) proteins represent yet another class of cAMP-binding proteins, which play an important role in cardiac pacemaking. Popdc proteins interact with the two-pore potassium ion channel TWIK related K-1 (TREK-1) and Caveolin 3 (Cav-3) [,]. For each cAMP effector protein a few examples of functions in striated muscle tissue are given in the white boxes adjacent to each molecule. It becomes apparent that the cAMP-binding proteins display significant functional overlap. It should also be mentioned that different cardiac muscle cells differ in the level of expression of some the depicted effector proteins. For example, the sinuatrial (SAN) and atrioventricular (AVN) nodes express higher levels of HCN1 and HCN4 and Popdc1 and Popdc2 than atrial and ventricular muscle cells.
Paper: The Popeye Domain Containing Genes and cAMP Signaling. Thomas Brand, et al. J Cardiovasc Dev Dis. 2014 May 21;1(1):121-133. PMC4973886, F1
Pathway figure: Schematic overview of the elements of the cAMP signal transduction pathway in cardiac myocytes
